Novel one-class SVM based negative data sampling method for reconstructing proteome-wide HTLV-human protein interaction networks
A novel one-class SVM based negative data sampling method for reconstructing proteome-wide HTLV-human protein interaction networks. Suyu Mei, et al. Sci Rep. 2015;5:8034. PMC5379509, F8

Three human signaling pathways predicted to be targeted by HTLV proteins are illustrated as examples: GO:0007219 - Notch signaling pathway. GO:0050852 - T cell receptor signaling pathway. GO:0046426 - negative regulation of JAK-STAT cascade. The diamond denotes HTLV proteins and the ecllipse circle denotes human proteins.

Candidate Homo sapiens genes, from OCR of the figure and alias matching: CDK6, MESP2, UBB, UBC, ETV2, CCNC, DTX2, NEUROD4, NKAP, SPEN, VASP, TLE2, ZNF423, RBX1, SNW1, LCP2, ITCH, RNF31, LAT, TBL1X, NCK1, THEMIS, CUL1, AGO1, RELA, MIB1, SKAP1, HGS, BCL10, HEY1, GRAP2, WDR12, WAS, NCSTN, PTPN22, MALT1, PSENEN, NEUROD1, POGLUT1
